Diagnostic pathway for a) patients admitted with pneumonia (n = 15) and b) patients admitted with brain injury (n = 26) when enrolled into the study
Metabolic Profiling in Patients with Pneumonia on Intensive Care. David Antcliffe, et al. EBioMedicine. 2017 Apr;18:244-253. PMC5405179, F1

Diagnostic pathway for a) patients admitted with pneumonia (n = 15) and b) patients admitted with brain injury (n = 26) when enrolled into the study.
